# Terconazole Drug Metabolism Action Pathway (SMP0142712, PW144380)

Organism: Homo sapiens
Category: Drug Action

## Compounds and other labels in the diagram
Terconazole